SynGO synapse annotation of Arhgap44
Organism: Mus musculus
Type: Gene Ontology causal activity model
Rationale: Fig.4/5; Rich2 activity is needed for spine enlargement induced by chemical LTP and increase of synaptic currents, and increase of surface levels of synaptic AMPARs [fixed tissue] (NMDAR activation)[Rich2 KD, OE Rich2 mutant proteins] Fig.7; Rich2 interaction with Shank3 is needed for cLTP induced exocytosis of GluR1, spine enlargement. Experimental description: "Neuronal hippocampal cultures were prepared from embryos of either sex of E-17 Swiss mice and grown in Neurobasal medium supplemented with B27 and 10% fetal bovine serum (FBS)."

Annotated activities:
1. activity of Arhgap44 [cell-based assay, confocal microscopy: PMID 23739967]
   part of: modification of postsynaptic structure (occurs in hippocampal formation) [PMID 23739967]

Gene products: Arhgap44